MNXR135974: Phospholipase A2 (phosphatidylglycerol, n-C14:1) (periplasm)

Reaction: Phosphatidylglycerol ditetradec-7-enoyl + H2O = 1-Acyl-sn-glycero-3-phosphoglycerol tetradec-7-enoyl + tetradecenoic acid
Not balanced or not checked.
EC numbers: 3.1.1.4 (phospholipase A2)

The same reaction in each source database:
- ModelSEED rxn09160 (Phospholipase A2 (phosphatidylglycerol, n-C14:1) (periplasm); PLIPA2G141pp; Phospholipase A2 (phosphatidylglycerol, n-C14:1)): H2O + Phosphatidylglycerol ditetradec-7-enoyl = H+ + tetradecenoate + 1-Acyl-sn-glycero-3-phosphoglycerol tetradec-7-enoyl
